An enzyme

Reaction
* N-cyclohexylformamide = cyclohexyl isocyanide + H2O

Reactions in KEGG
* N-Cyclohexylformamide <=> Cyclohexyl isocyanide + H2O (R05771)

Substrates
* N-cyclohexylformamide

Products
* cyclohexyl isocyanide; H2O

Pathways
* Caprolactam degradation (map00930)
* Microbial metabolism in diverse environments (map01120)

Name of this enzyme: cyclohexyl-isocyanide hydratase
EC 4.2.1.103
Class: Lyases > Carbon-oxygen lyases > Hydro-lyases
Systematic name: N-cyclohexylformamide hydro-lyase (cyclohexyl-isocyanide-forming)
Also called: isonitrile hydratase; N-cyclohexylformamide hydro-lyase

Comment
* The enzyme from Pseudomonas putida strain N19-2 can also catalyse the hydration of other isonitriles to the corresponding N-substituted formamides. The enzyme has no metal requirements.

Orthologs
* cyclohexyl-isocyanide hydratase (inhA, K18199)

History
* EC 4.2.1.103 created 2001

References
* Goda M et al. Discovery of a novel enzyme, isonitrile hydratase, involved in nitrogen-carbon triple bond cleavage. J Biol Chem 276:23480-5 (2001) PMID:11306561
